Caption: Schematic representation of the biosynthetic pathway of flavan-3-ols
Paper: Evolutionary and functional characterization of leucoanthocyanidin reductases from Camellia sinensis. Peiqiang Wang, et al. Planta. 2018;247(1):139-154. PMC5756577, F1
Pathway figure: Schematic representation of the biosynthetic pathway of flavan-3-ols
